Organism: Wigglesworthia glossinidia brevipalpis

Sub-pathway: lipid IV(A) from (3R)-3-hydroxytetradecanoyl-[acyl-carrier-protein] and UDP-N-acetyl-alpha-D-glucosamine
Step 1 of 6: Acyl-[acyl-carrier-protein]--UDP-N-acetylglucosamine O-acyltransferase, gene lpxA (WIGBR3810), UniProt Q8D2H3, EC 2.3.1.129
  a (3R)-hydroxyacyl-[ACP] + UDP-N-acetyl-alpha-D-glucosamine = a UDP-3-O-[(3R)-3-hydroxyacyl]-N-acetyl-alpha-D-glucosamine + holo-[ACP] [RHEA:67812]
  Location: Cytoplasm
  Function: Involved in the biosynthesis of lipid A, a phosphorylated glycolipid that anchors the lipopolysaccharide to the outer membrane of the cell.
  Evidence for the pathway: by sequence model
Step 2 of 6: UDP-3-O-acyl-N-acetylglucosamine deacetylase, gene lpxC (WIGBR2010), UniProt Q8D300, EC 3.5.1.108
  a UDP-3-O-[(3R)-3-hydroxyacyl]-N-acetyl-alpha-D-glucosamine + H2O = a UDP-3-O-[(3R)-3-hydroxyacyl]-alpha-D-glucosamine + acetate [RHEA:67816]
  Cofactors: Zn(2+)
  Evidence for the pathway: by sequence model
Step 3 of 6: UDP-3-O-(3-hydroxymyristoyl)glucosamine N-acyltransferase, gene lpxD (WIGBR3820), UniProt Q8D2H2, EC 2.3.1.191
  a UDP-3-O-[(3R)-3-hydroxyacyl]-alpha-D-glucosamine + a (3R)-hydroxyacyl-[ACP] = a UDP-2-N,3-O-bis[(3R)-3-hydroxyacyl]-alpha-D-glucosamine + holo-[ACP] + H(+) [RHEA:53836]
  UDP-3-O-[(3R)-3-hydroxytetradecanoyl]-alpha-D-glucosamine + (3R)-hydroxytetradecanoyl-[ACP] = UDP-2-N,3-O-bis[(3R)-3-hydroxytetradecanoyl]-alpha-D-glucosamine + holo-[ACP] + H(+) [RHEA:17817]
  Evidence for the pathway: by sequence model
Step 4 of 6: UDP-2,3-diacylglucosamine hydrolase, gene lpxH (WIGBR2440), UniProt Q8D2V8, EC 3.6.1.54
  UDP-2-N,3-O-bis[(3R)-3-hydroxytetradecanoyl]-alpha-D-glucosamine + H2O = 2-N,3-O-bis[(3R)-3-hydroxytetradecanoyl]-alpha-D-glucosaminyl 1-phosphate + UMP + 2 H(+) [RHEA:25213]
  Cofactors: Mn(2+)
  Location: Cell inner membrane; Peripheral membrane protein; Cytoplasmic side
  Function: Hydrolyzes the pyrophosphate bond of UDP-2,3-diacylglucosamine to yield 2,3-diacylglucosamine 1-phosphate (lipid X) and UMP by catalyzing the attack of water at the alpha-P atom. Involved in the biosynthesis of lipid A, a phosphorylated glycolipid that anchors the lipopolysaccharide to the outer membrane of the cell.
  Evidence for the pathway: by sequence model
Step 5 of 6: Lipid-A-disaccharide synthase, gene lpxB (WIGBR3800), UniProt Q8D2H4, EC 2.4.1.182
  2-N,3-O-bis[(3R)-3-hydroxytetradecanoyl]-alpha-D-glucosaminyl 1-phosphate + UDP-2-N,3-O-bis[(3R)-3-hydroxytetradecanoyl]-alpha-D-glucosamine = lipid A disaccharide (E. coli) + UDP + H(+) [RHEA:22668]
  a lipid X + a UDP-2-N,3-O-bis[(3R)-3-hydroxyacyl]-alpha-D-glucosamine = a lipid A disaccharide + UDP + H(+) [RHEA:67828]
  Function: Condensation of UDP-2,3-diacylglucosamine and 2,3-diacylglucosamine-1-phosphate to form lipid A disaccharide, a precursor of lipid A, a phosphorylated glycolipid that anchors the lipopolysaccharide to the outer membrane of the cell.
  Evidence for the pathway: by sequence model
Step 6 of 6: Tetraacyldisaccharide 4'-kinase, gene lpxK (WIGBR2530), UniProt Q8D2U9, EC 2.7.1.130
  a lipid A disaccharide + ATP = a lipid IVA + ADP + H(+) [RHEA:67840]
  Function: Transfers the gamma-phosphate of ATP to the 4'-position of a tetraacyldisaccharide 1-phosphate intermediate (termed DS-1-P) to form tetraacyldisaccharide 1,4'-bis-phosphate (lipid IVA).
  Evidence for the pathway: by sequence model

Pathway: lipid IV(A) biosynthesis (glycolipid biosynthesis) in Wigglesworthia glossinidia brevipalpis.
